ganglioside GT1b (d18:1(4E)/18:0) (cpd41605) in ModelSEED biochemistry

formula C95H162N5O47, charge -3; SMILES CCCCCCCCCCCCC/C=C/[C@@H](O)[C@H](CO[C@@H]1O[C@H](CO)[C@@H](O[C@@H]2O[C@H](CO)[C@H](O[C@@H]3O[C@H](CO)[C@H](O)[C@H](O[C@@H]4O[C@H](CO)[C@H](O)[C@H](O[C@]5(C(=O)[O-])C[C@H](O)[C@@H](NC(C)=O)[C@H]([C@H](O)[C@H](O)CO)O5)[C@H]4O)[C@H]3NC(C)=O)[C@H](O[C@]3(C(=O)[O-])C[C@H](O)[C@@H](NC(C)=O)[C@H]([C@H](O)[C@@H](CO)O[C@]4(C(=O)[O-])C[C@H](O)[C@@H](NC(C)=O)[C@H]([C@H](O)[C@H](O)CO)O4)O3)[C@H]2O)[C@H](O)[C@H]1O)NC(=O)CCCCCCCCCCCCCCCCC; InChIKey LEZNRPFLOGYEIO-QSEDPUOVSA-K

Synonyms: (2S,3R,4E)-3-hydroxy-2-(octadecanoylamino)octadec-4-en-1-yl 5-acetamido-3,5-dideoxy-D-glycero-alpha-D-galacto-non-2-ulopyranonosyl-(2->8)-5-acetamido-3,5-dideoxy-D-glycero-alpha-D-galacto-non-2-ulopyranonosyl-(2->3)-[5-acetamido-3,5-dideoxy-D-glycero-alpha-D-galacto-non-2-ulopyranonosyl-(2->3)-beta-D-galactopyranosyl-(1->3)-2-acetamido-2-deoxy-beta-D-galactopyranosyl-(1->4)]-beta-D-galactopyranosyl-(1->4)-beta-D-glucopyranoside; GT1b(d18:1/C18:0)(3-); alpha-N-acetylneuraminosyl-(2->3)-beta-D-galactosyl-(1->3)-N-acetyl-beta-D-galactosaminyl-(1->4)-[alpha-N-acetylneuraminosyl-(2->8)-alpha-N-acetylneuraminosyl-(2->3)]-beta-D-galactosyl-(1->4)-beta-D-glucosyl-(1<->1')-N-(octadecanoyl)sphingosine(3-)

ChEBI 88229

Formed in:
- Neu5Ac + ganglioside GD1b(d18:1(4E)/18:0) => H2O + ganglioside GT1b (d18:1(4E)/18:0) (rxn52561)
Consumed in:
- Neu5Ac + ganglioside GT1b (d18:1(4E)/18:0) => H2O + N-acetyl-alpha-neuraminosyl-(2->8)-N-acetyl-alpha-neuraminosyl-(2->3)-beta-D-galactosyl-(1->3)-N-acetyl-beta-D-galactosaminyl-(1->4)-[N-acetyl-alpha-neuraminosyl-(2->8)-N-acetyl-alpha-neuraminosyl-(2->3)]-beta-D-galactosyl-(1->4)-beta-D-glucosyl-(1<->1')-N-(octadecanoyl)-sphing-4-enine (rxn52560)